Organism: Pseudomonas aeruginosa PAO1
Location: Cytoplasmic Membrane
General function: cellular protein metabolic process, proteolysis, response to drug, signal transduction
Specific function: protein binding, serine-type peptidase activity, serine-type endopeptidase activity

Reactions:
a protein + H2O => a peptide

Gene Ontology:
Function: protein binding; serine-type peptidase activity; serine-type endopeptidase activity
Process: cellular protein metabolic process; proteolysis; response to drug; signal transduction

Protein: AlgO periplasmic tail-specific protease (algO, PA3257); also called tsp; prc